Possible Homo sapiens genes, matched automatically to the figure's text: ATR, PTEN, TOP2A, CCNB1, CDK1, CHFR

Caption: PTEN controls the G2-M transition to prevent bypass of the G2 checkpoints and premature entry into mitosis (M). In response to genotoxic stress, PTEN functions to activate the DNA damage checkpoint by suppressing PI3K/AKT-dependent CHK1 phosphorylation and maintaining its nuclear localization and stability. PTEN also promotes TOP2A-mediated DNA decatenation checkpoint by interacting with TOP2A and preventing its degradation. Moreover, PTEN can form a complex with cyclin B1 and CDK1, accumulation of which in the nucleus prevents cell cycle progression from G2 to M. The nuclear translocation of PTEN is mediated by its dephosphorylation following inhibition of Notch signaling. Phosphorylation of PTEN can be induced by the ATR-CHK1-CKII pathway in response to stalled DNA replication forks, or following depletion of CHFR, a checkpoint protein controlling entry to mitosis (shown with green background to indicate aberrant cell cycle regulation). PTEN phosphorylation represents an inactivation state that results in accelerated G2-M transition due to bypass of the DNA damage checkpoint or premature entry into mitosis, leading to genomic instability.
Paper: Cell cycle control by PTEN. Andrew Brandmaier, et al. J Mol Biol. ;429(15):2265-2277. PMC5659283, F2
Pathway figure: PTEN controls the G2-M transition to prevent bypass of the G2 checkpoints and premature entry into mitosis (M)
